Reaction: NADH (MNXM10) + CO2 (MNXM13) + 3-chlorocatechol (MNXM2934) = NAD(+) (MNXM8) + 3-chloro-3,5-cyclohexadiene-l,2-diol-1-carboxylate (MNXM9991)
Mass and charge balanced.
Compounds:
- NADH (MNXM10; chebi:57945), C21H27N7O14P2, charge -2, SMILES NC(=O)C1=CN([C@@H]2O[C@H](COP(=O)([O-])OP(=O)([O-])OC[C@H]3O[C@@H](N4C=NC5=C4N=CN=C5N)[C@H](O)[C@@H]3O)[C@@H](O)[C@H]2O)C=CC1
- CO2 (MNXM13; chebi:16526), CO2, charge 0, SMILES O=C=O
- 3-chlorocatechol (MNXM2934; chebi:27715), C6H5ClO2, charge 0, SMILES OC1=C(O)C(Cl)=CC=C1
- NAD(+) (MNXM8; chebi:57540), C21H26N7O14P2, charge -1, SMILES NC(=O)C1=CC=C[N+]([C@@H]2O[C@H](COP(=O)([O-])OP(=O)([O-])OC[C@H]3O[C@@H](N4C=NC5=C4N=CN=C5N)[C@H](O)[C@@H]3O)[C@@H](O)[C@H]2O)=C1
- 3-chloro-3,5-cyclohexadiene-l,2-diol-1-carboxylate (MNXM9991; metacycM:CPD-10618), C7H6ClO4, charge -1, SMILES O=C([O-])[C@@]1(O)C=CC=C(Cl)[C@@H]1O

The same reaction in each source database:
- MetaCyc: 3-chloro-3,5-cyclohexadiene-l,2-diol-1-carboxylate + NAD+ => 3-chlorocatechol + CO2 + NADH
- ModelSEED: NAD + 3-chloro-3,5-cyclohexadiene-l,2-diol-1-carboxylate = NADH + CO2 + 3-Chlorocatechol

Names: 3-Chloro-3,5-cyclohexadiene-l,2-diol-1-carboxylate dehydrogenase; RXN-9873.c
EC numbers: 1.3.1; 1.3.1.-
Source identifiers: MetaCyc RXN-9873, ModelSEED rxn25902
MetaNetX MNXR123044
